2-deoxy-D-ribose degradation II (MetaCyc pathway; reactions matched in BKMS-react)

1. 2 acetyl-CoA = CoA + acetoacetyl-CoA
   enzyme: acetyl-CoA C-myristoyltransferase (EC 2.3.1.155) [Homo sapiens SCP2, ACAA1; Mus musculus Scp2, Acaa1a, Acaa1b]; acetyl-CoA C-acyltransferase (EC 2.3.1.16) [Homo sapiens HADHB, SCP2, ACAA1, ACAA2; Mus musculus Hadhb, Scp2, Acaa1a, Acaa1b, Acaa2; Saccharomyces cerevisiae S288C POT1; Escherichia coli K-12 fadA, fadI; Arabidopsis thaliana KAT1, PED1, KAT5; Bacillus subtilis subsp. subtilis str. 168 fadA]; [acyl-carrier-protein] S-acetyltransferase (EC 2.3.1.38) [Homo sapiens FASN; Mus musculus Fasn; Saccharomyces cerevisiae S288C FAS1]; acetyl-CoA C-acetyltransferase (EC 2.3.1.9) [Homo sapiens ACAT2, ACAA1, ACAT1, ACAA2; Mus musculus Acat2, Acaa1a, Acaa1b, Acat1, Acaa2; Saccharomyces cerevisiae S288C ERG10; Escherichia coli K-12 atoB, yqeF; Arabidopsis thaliana ACCT1, ACCT2; Bacillus subtilis subsp. subtilis str. 168 mmgA]; hydroxymethylglutaryl-CoA reductase (NADPH) (EC 1.1.1.34) [Homo sapiens HMGCR; Mus musculus Hmgcr; Saccharomyces cerevisiae S288C HMG1, HMG2; Arabidopsis thaliana HMG1, HMG2]
   note: natural substrates
   ids: KEGG R00238; MetaCyc ACETYL-COA-ACETYLTRANSFER-RXN; SABIO-RK 531; BRENDA BR44092
2. acetyl-CoA + 2-deoxy-3-dehydro-D-ribonate = acetoacetate + D-glyceroyl-CoA
   enzyme:  (EC 2.3.1)
   note: natural substrates
   ids: MetaCyc RXN-20664
3. 2-deoxy-beta-D-ribopyranose + oxidized c-type cytochrome = 2-deoxy-ribono-1,5-lactone + reduced c-type cytochrome + H+
   enzyme:  (EC 1.1.2.M2)
   note: natural substrates, generic, protein
   ids: MetaCyc RXN-20661
4. ATP + acetoacetate + CoA = AMP + diphosphate + acetoacetyl-CoA
   enzyme: acetoacetate-CoA ligase (EC 6.2.1.16) [Homo sapiens AACS; Mus musculus Aacs]
   note: natural substrates
   ids: KEGG R01357; MetaCyc ACETOACETATE--COA-LIGASE-RXN; SABIO-RK 1561; BRENDA BR67
5. D-glyceroyl-CoA + H2O = D-glycerate + coenzyme A + H+
   enzyme:  (EC 3.1.2)
   note: natural substrates
   ids: MetaCyc RXN-20665
6. 2-deoxy-ribono-1,5-lactone + H2O = 2-deoxy-D-ribonate + H+
   enzyme:  (EC 3.1.1)
   note: natural substrates
   ids: MetaCyc RXN-20662
7. ATP + D-glycerate = ADP + 2-phospho-D-glycerate
   enzyme: glycerate 2-kinase (EC 2.7.1.165) [Escherichia coli K-12 garK]
   note: natural substrates
   ids: KEGG R08572; MetaCyc GKI-RXN; SABIO-RK 11393; BRENDA BR48991
8. 2-deoxy-D-ribonate + NAD+ = 2-deoxy-3-dehydro-D-ribonate + NADH + H+
   enzyme:  (EC 1.1.1.M55)
   note: natural substrates
   ids: MetaCyc RXN-20663
Gene names in square brackets are Swiss-Prot proteins with that EC number.